RPL36A: pathway-derived functional interactions
Reactome functional interaction network. Organism: Homo sapiens.

RPL36A acts on [catalysis, same complex, shared input] EEF1A1.
RPL36A acts on [catalysis] EIF2S1, EIF2S2, EIF2S3.
RPL36A acts on and is acted on by [catalysis, same complex, shared input] FAU, RPL10, RPL10A, RPL11, RPL12, RPL13, RPL13A, RPL14, RPL15, RPL17, RPL18, RPL18A, RPL19, RPL21, RPL22, RPL23, RPL23A, RPL24, RPL26, RPL27, RPL27A, RPL28, RPL29, RPL3, RPL30, RPL31, RPL32, RPL34, RPL35, RPL35A, RPL36, RPL37, RPL37A, RPL38, RPL39, RPL4, RPL41, RPL5, RPL6, RPL7, RPL7A, RPL8, RPL9, RPLP0, RPLP1, RPLP2, RPS10, RPS11, RPS12, RPS13, RPS14, RPS15, RPS15A, RPS16, RPS17, RPS18, RPS19, RPS2, RPS20, RPS21, RPS23, RPS24, RPS25, RPS26, RPS27, RPS27A, RPS28, RPS29, RPS3, RPS3A, RPS4X, RPS4Y1, RPS5, RPS6, RPS7, RPS8, RPS9, RPSA, UBA52.
RPL36A is acted on by [activation] DNAJC3, GRSF1.
RPL36A is acted on by [catalysis, same complex, shared input] SECISBP2.
RPL36A is acted on by [catalysis] SEC11A, SEC11C, SPCS1, SPCS2, SPCS3.
RPL36A is functionally linked, without direction, to [same complex, shared input] CASC3, DDOST, EEFSEC, EIF4A3, EIF4G1, EIF5B, ETF1, GSPT1, GSPT2, IMPACT, MAGOH, MAGOHB, NCBP1, NCBP2, PABPC1, PPP2CA, PPP2R1A, PPP2R2A, RBM8A, RNPS1, RPN1, RPN2, SEC61B, SEC61G, SMG1, SMG5, SMG6, SMG7, SMG8, SMG9, SRP14, SRP19, SRP54, SRP68, SRP72, SRP9, SRPRA, SRPRB, SSR1, SSR2, SSR3, SSR4, TRAM1, UPF1, UPF2, UPF3A, UPF3B.
RPL36A is functionally linked, without direction, to [same complex] EIF2AK4, GCN1.
RPL36A is functionally linked, without direction, to [shared input] DCP1A, EEF2, EIF1AX, PNRC2.